(S)-2-Chloropropanoate (cpd31226) in ModelSEED biochemistry

formula C3H4ClO2, charge -1, mass 107.9978; SMILES C[C@H](Cl)C(=O)[O-]; InChIKey GAWAYYRQGQZKCR-REOHCLBHSA-M

Synonyms: (2S)-2-chloropropanoate; (S)-2-Chloropropanoic acid; (S)-2-chloropropionate

KEGG C20608; MetaCyc CPD-15409; ChEBI 73934

Formed in:
- NADPH + H+ + 2-Chloroacrylate => NADP + (S)-2-Chloropropanoate (rxn40222, EC 1.3.1.103)
Consumed in:
- H2O + (S)-2-Chloropropanoate <=> H+ + Cl- + D-Lactate (rxn41839, EC 3.8.1.2)